Pathway: lipoprotein biosynthesis (signal peptide cleavage)
Organism: Halothermothrix orenii (strain H 168 / OCM 544 / DSM 9562)

Class: Protein modification

Member: Lipoprotein signal peptidase, gene lspA (Hore_09320), UniProt B8CWL9, EC 3.4.23.36
  Release of signal peptides from bacterial membrane prolipoproteins. Hydrolyzes -Xaa-Yaa-Zaa-|-(S,diacylglyceryl)Cys-, in which Xaa is hydrophobic (preferably Leu), and Yaa (Ala or Ser) and Zaa (Gly or Ala) have small, neutral side chains.
  Location: Cell inner membrane; Multi-pass membrane protein
  Function: This protein specifically catalyzes the removal of signal peptides from prolipoproteins.
  Evidence for the pathway: by sequence model
